GntR regulon
Moritella sp. PE36, RegPrecise 3

Biological process: Gluconate utilization
Effector: Gluconate
Regulator family: LacI
Regulator locus tag: PE36_03029
Regulog: GntR - Psychromonadaceae/Aeromonadales
Regulator type: Transcription factor
Regulation mode: repressor
Size: 3 genes in 3 operons
Method: comparative genomics reconstruction; positions are relative to the first gene's start codon

Regulated operons:
Operon gntK
  Site: CTGTGTTAACGGTAACATTG at -83 (score 5.2)
  gntK (PE36_03024): Thermoresistant gluconokinase (EC 2.7.1.12)
Operon gnd
  Site: TAACGATAGCGTTAACATTG at -109 (score 4.7)
  gnd (PE36_03034): 6-phosphogluconate dehydrogenase, decarboxylating (EC 1.1.1.44)
Operon gntX
  Site: AATAGTTACCGGTAACATAA at -67 (score 5.9)
  gntX (PE36_03014): Predicted gluconate TRAP family transporter, DctP subunit
